Organism: Homo sapiens
Source: CORUM
Cell line: in vitro
Purification: fluorescent resonance energy transfer; fluorescence microscopy; confocal microscopy; atomic force microscopy
Reference: PMID 17954913

Subunits (2):
- GBA1 (glucosylceramidase beta 1): Lysosomal acid glucosylceramidase
- PSAP (prosaposin): Prosaposin

Complex: GBA1-PSAP complex
Acid beta-glucosidase (GCase) is a soluble lysosomal enzyme responsible for the hydrolysis of glucose from glucosylceramide. In the late endosome/lysosome GBA1 disassociates from SCARB2 (LIMP2) with the drop in pH, and associates instead with saposin C. GCase requires activation by the small nonenzymatic protein saposin C (PSAP) to gain access to the membrane-embedded glycosphingolipid substrate. As the authors did not specify the origin of GBA1, we use the human protein.
Synonyms: GCase-Saposin-C complex
Functions: sphingolipid metabolic process; membrane; ceramide biosynthetic process
